Americium
Homo sapiens, Comparative Toxicogenomics Database, MeSH D000576

Effects on cell and tissue processes:
- [Pentetic Acid affects transepithelial transport] which results in increased transport of Americium, in Lung, Cell Line, Tumor (PMID 33132172)
